A drug

Properties:
  Formula: C22H21ClN2O8
  Exact mass: 476.0986
  Mol weight: 476.86

Efficacy:
  Antibacterial, Protein biosynthesis inhibitor

Targets:
  30S ribosomal subunit

Class:
  Antibacterial
  DG01197  Tetracycline antibiotic

This drug is Meclocycline (USAN/INN).
KEGG drug D02476

Classification:
  Anatomical Therapeutic Chemical (ATC) classification > D DERMATOLOGICALS > D10 ANTI-ACNE PREPARATIONS > D10A ANTI-ACNE PREPARATIONS FOR TOPICAL USE > D10AF Antiinfectives for treatment of acne > D10AF04 Meclocycline
  Drug groups > Antibacterial > DG01197  Tetracycline antibiotic > DG00437  Meclocycline
  Antimicrobials > Antibacterials > Protein biosynthesis inhibitor > Tetracycline

Comment:
  ATC code: D10AF04
  Chemical structure group: DG00437

Cross-references:
  CAS: 2013-58-3
  PubChem: 7849531
  LigandBox: D02476
  NIKKAJI: J7.848D
